Caption: A hypothetical model of how nano-EGCG causes AMPK activation and related signaling events while exhibiting anticancer effects. Nano-EGCG may activate AMPK expression through Akt inactivation and LKB-1 activation to suppress lung cancer cell proliferation, migration, and invasion. Red color indicates gene activation or upregulation and blue color means gene inactivation or downregulation after nano-EGCG treatment.
Paper: Anticancer effects of epigallocatechin-3-gallate nanoemulsion on lung cancer cells through the activation of AMP-activated protein kinase signaling pathway. Bing-Huei Chen, et al. Sci Rep. 2020;10:5163. PMC7083948, F7
Pathway figure: Hypothetical model of how nano-EGCG causes AMPK activation and related signaling events while exhibiting anticancer effects
